Drug: Nivazol (USAN)
KEGG drug D05194
Also called: Nivacortol (INN)

Properties
  Formula: C28H31FN2O
  Exact mass: 430.2420
  Mol weight: 430.56

Efficacy
  Anti-inflammatory, Glucocorticoid receptor agonist

Targets
  NR3C1 (GR)

Pathways of the targets
  Neuroactive ligand-receptor interaction (hsa04080)

Classification
  Target-based classification of drugs > Nuclear receptors > Estrogen like receptors > 3-Ketosteroid receptor > NR3C1 (GR)

Cross-references
  CAS: 24358-76-7
  PubChem: 47206913
  ChEBI: 177683
  LigandBox: D05194
  NIKKAJI: J34.236J
